MNXR158882: HMR 9603

Reaction: 3 Na(+) (MNXM27) [side 1] + glycine betaine (MNXM289) [side 1] + 2 chloride (MNXM735978) [side 1] = 3 Na(+) (MNXM27) [side 2] + glycine betaine (MNXM289) [side 2] + 2 chloride (MNXM735978) [side 2]
Mass and charge balanced. Transport between compartments.

The same reaction in each source database:
- BiGG HMR_9603 (HMR 9603): 2 Chloride [cytosol] + Glycine betaine [cytosol] + 3 Sodium [cytosol] = 2 Chloride [extracellular] + Glycine betaine [extracellular] + 3 Sodium [extracellular]
- Rhea 71175: glycine betaine(out) + 2 chloride(out) + 3 Na(+)(out) = glycine betaine(in) + 2 chloride(in) + 3 Na(+)(in)
- VMH HMR_9603: 3 Sodium [extracellular] + 2 Chloride [extracellular] + glycine betaine [extracellular] => 3 Sodium [cytosol] + glycine betaine [cytosol] + 2 Chloride [cytosol]
